A biosynthetic gene cluster
Organism: Streptomyces rishiriensis (NCBI taxon 68264)
Biosynthetic class: PKS
Locus: EU147298.1
Annotation: completeness unknown, quality questionable.

Genes, in cluster order
- ABX71084.1 (288 aa, + strand): tyrosinase
- ABX71085.1 (98 aa, - strand): putative small membrane protein
- ABX71086.1 (92 aa, - strand): acyl carrier protein. predicted role: biosynthetic, additional; domain order PP-binding
- ABX71087.1 (360 aa, - strand): phosphatase/acyl transferase. predicted role: biosynthetic, additional
- ABX71088.1 (191 aa, - strand): N-acetyltransferase
- ABX71089.1 (409 aa, - strand): hypothetical protein
- ABX71090.1 (126 aa, + strand): S-adenosylmethionine decarboxylase
- lct8 (ABX71091.1; 298 aa, + strand): Lct8. predicted role: biosynthetic, additional; domain order ACPS
- lct9 (ABX71092.1; 314 aa, - strand): Lct9. predicted role: biosynthetic; domains AfsA
- lct10 (ABX71093.1; 442 aa, + strand): Lct10. predicted role: biosynthetic, additional; domains p450
- lct11 (ABX71094.1; 254 aa, + strand): Lct11
- lct12 (ABX71095.1; 249 aa, + strand): Lct12. predicted role: biosynthetic, additional; domain order PKS_KR
- lct13 (ABX71096.1; 222 aa, + strand): Lct13. predicted role: regulatory
- lct14 (ABX71097.1; 160 aa, + strand): Lct14. predicted role: regulatory
- lct15 (ABX71098.1; 276 aa, + strand): Lct15. predicted role: regulatory
- lct16 (ABX71099.1; 500 aa, + strand): Lct16. predicted role: biosynthetic, additional; domains Pyr_redox_2
- lct17 (ABX71100.1; 327 aa, + strand): Lct17. predicted role: biosynthetic, additional
- lct18 (ABX71101.1; 1133 aa, + strand): Lct18
- lct19 (ABX71102.1; 285 aa, + strand): Lct19
- lct20 (ABX71103.1; 469 aa, + strand): Lct20. predicted role: biosynthetic, additional; domains 2-Hacid_dh_C
- lct21 (ABX71104.1; 220 aa, + strand): Lct21. predicted role: regulatory
- lct22 (ABX71105.1; 509 aa, + strand): Lct22. predicted role: regulatory
- lct23 (ABX71106.1; 625 aa, + strand): Lct23. predicted role: regulatory
- lct24 (ABX71107.1; 92 aa, + strand): Lct24. predicted role: biosynthetic, additional; domain order ACP
- lct25 (ABX71108.1; 349 aa, + strand): Lct25. predicted role: biosynthetic, additional
- lct26 (ABX71109.1; 83 aa, + strand): Lct26. predicted role: biosynthetic, additional; domain order PP-binding
- lct27 (ABX71110.1; 152 aa, + strand): Lct27. predicted role: biosynthetic, additional; domain order Polyketide_cyc2
- lct28 (ABX71111.1; 510 aa, + strand): Lct28. predicted role: biosynthetic, additional; domain order AMP-binding
- lct29 (ABX71112.1; 109 aa, + strand): Lct29. predicted role: biosynthetic, additional
- lct30 (ABX71113.1; 138 aa, + strand): Lct30
- lct31 (ABX71114.1; 421 aa, + strand): Lct31. predicted role: biosynthetic; domain order PKS_KS(Iterative-KS)
- lct32 (ABX71115.1; 406 aa, + strand): Lct32. predicted role: biosynthetic; domain order PKS_KS(Iterative-KS)
- lct33 (ABX71116.1; 115 aa, + strand): Lct33
- lct34 (ABX71117.1; 247 aa, + strand): Lct34. predicted role: biosynthetic, additional; domain order Thioesterase
- lct35 (ABX71118.1; 322 aa, + strand): Lct35. predicted role: biosynthetic, additional
- lct36 (ABX71119.1; 429 aa, - strand): Lct36. predicted role: biosynthetic, additional; domains MGT
- lct37 (ABX71120.1; 139 aa, + strand): Lct37. predicted role: biosynthetic, additional; domains PF07366
- lct38 (ABX71121.1; 493 aa, - strand): Lct38. predicted role: transport
- lct39 (ABX71122.1; 332 aa, - strand): Lct39. predicted role: regulatory
- lct40 (ABX71123.1; 252 aa, - strand): Lct40. predicted role: biosynthetic, additional; domain order PKS_KR
- lct41 (ABX71124.1; 558 aa, + strand): Lct41. predicted role: biosynthetic, additional; domains DAO
- lct42 (ABX71125.1; 108 aa, + strand): Lct42
- lct43 (ABX71126.1; 308 aa, + strand): Lct43. predicted role: biosynthetic, additional; domain order PKS_ER
- lct44 (ABX71127.1; 337 aa, - strand): Lct44. predicted role: biosynthetic, additional
- lct45 (ABX71128.1; 468 aa, - strand): Lct45
- lct46 (ABX71129.1; 427 aa, - strand): Lct46. predicted role: biosynthetic, additional; domains DegT_DnrJ_EryC1
- lct47 (ABX71130.1; 310 aa, - strand): Lct47. predicted role: biosynthetic, additional; domain order NAD_binding_4
- lct48 (ABX71131.1; 326 aa, - strand): Lct48. predicted role: biosynthetic, additional; domain order NAD_binding_4
- lct49 (ABX71132.1; 355 aa, - strand): Lct49. predicted role: biosynthetic, additional; domains NTP_transf_3
- lct50 (ABX71133.1; 161 aa, - strand): Lct50. predicted role: biosynthetic, additional; domains dTDP_sugar_isom
- lct51 (ABX71134.1; 158 aa, + strand): Lct51. predicted role: biosynthetic, additional; domains PF07366
- lct52 (ABX71135.1; 405 aa, + strand): Lct52
- lct53 (ABX71136.1; 542 aa, + strand): Lct53. predicted role: biosynthetic, additional
- lct54 (ABX71137.1; 194 aa, - strand): Lct54
- lct55 (ABX71138.1; 378 aa, + strand): Lct55. predicted role: biosynthetic, additional
- lct56 (ABX71139.1; 297 aa, + strand): Lct56
- ABX71140.1 (322 aa, + strand): putative IS1650 family transposase

References: PMID 18070976

This cluster makes lactonamycin (MIBiG BGC0000238).

Compounds
- lactonamycin: C28H27NO12, 569.1533 Da; SMILES CO[C@]12CC(=O)O[C@]11C(=O)C3=C(O)C4=C5CN(C)C(=O)C5=C(O)C=C4C=C3C(=O)[C@@]1(CO2)O[C@H]1CC[C@H](O)[C@H](C)O1; bioactivity: antibacterial; database ids npatlas:NPA011917, pubchem:3075475